cyclothiazomycin C biosynthetic gene cluster from Streptomyces sp. NRRL WC-3908 (MIBiG BGC0001146)

Organism: Streptomyces sp. NRRL WC-3908 (NCBI taxon 1509516)
Biosynthetic class: ribosomal, RiPP (RiPP type Thiopeptide)
Locus: KJ651958.1
Annotation: completeness partial, quality questionable.

Compounds
cyclothiazomycin C: C60H67N19O13S7, 1485.3211 Da; SMILES O=C([C@H]1CSC(C2=CSC(C3=CSC(C(NC([C@@H]4CSC(C5=CSC(C6=CC=C(C(N[C@@H](CC(N)=O)C7=N[C@H](C(N/C8=C\C)=O)CS7)=O)C([C@H](NC9=O)C)=N6)=N5)=N4)=O)=C)=N3)=N2)=N1)N[C@H](C(O)=O)CS[C@@](C)(C(N[C@@H](CCCCN)C(NCC(NC(C(N%10[C@H]9CCC%10)=O)=C)=O)=O)=O)NC8=O; bioactivity: antibacterial; database ids pubchem:130317475

Genes, in cluster order
ctmI (AID54691.1; 632 aa, + strand): thiazole synthase. predicted role: biosynthetic; domains Thiopeptide_F_RRE, Heterocycloanthracin_C_RRE
ctmB (AID54692.1; 527 aa, + strand): dehydrogenase. predicted role: biosynthetic; domains PF00881
ctmA (AID54693.1; 60 aa, + strand): precursor peptide
ctmD (AID54694.1; 650 aa, + strand): cyclodehydratase. predicted role: biosynthetic; domains YcaO, TIGR03604
ctmE (AID54695.1; 864 aa, + strand): dehydratase. predicted role: biosynthetic; domains Lant_dehydr_N
ctmF (AID54696.1; 337 aa, + strand): dehydratase. predicted role: biosynthetic; domains Lant_dehydr_C
luxR (AID54697.1; 963 aa, - strand): LuxR regulatory protein. predicted role: regulatory

References: PMID 24937678